# acetyl-CoA:histone acetyltransferase
KEGG reaction R03552

Equation:
Acetyl-CoA + Histone-L-lysine <=> CoA + Histone N6-acetyl-L-lysine

Compounds:
CoA (C00010, C21H36N7O16P3S)
Acetyl-CoA (C00024, C23H38N7O17P3S)
Histone N6-acetyl-L-lysine (C01997, C9H15N3O3R2)
Histone-L-lysine (C02415, C7H13N3O2R2)

Substrate-product pairs:
CoA / Acetyl-CoA (RC00004)
Histone N6-acetyl-L-lysine / Histone-L-lysine (RC00096)

Enzymes:
histone acetyltransferase (EC 2.3.1.48)

Cross-references:
RHEA: 21995
